RHEA:45656: 1,2-di-(5Z,8Z,11Z,14Z)-eicosatetraenoyl-sn-glycero-3-phosphate + CTP + H(+) = 1,2-di-(5Z,8Z,11Z,14Z-eicosatetraenoyl)-sn-glycero-3-cytidine-5'-diphosphate + diphosphate

Left side:
- 1,2-di-(5Z,8Z,11Z,14Z)-eicosatetraenoyl-sn-glycero-3-phosphate [1,2-diarachidonoyl-sn-glycero-3-phosphate(2−)]: CHEBI:77126; formula C43H67O8P, charge -2; SMILES CCCCC/C=C\C/C=C\C/C=C\C/C=C\CCCC(=O)OC[C@H](COP(=O)([O-])[O-])OC(=O)CCC/C=C\C/C=C\C/C=C\C/C=C\CCCCC
- CTP [CTP(4−)]: CHEBI:37563; formula C9H12N3O14P3, charge -4; SMILES Nc1ccn([C@@H]2O[C@H](COP(=O)([O-])OP(=O)([O-])OP(=O)([O-])[O-])[C@@H](O)[C@H]2O)c(=O)n1
- H(+) [hydron]: CHEBI:15378; formula H, charge 1; SMILES [H+]
Right side:
- 1,2-di-(5Z,8Z,11Z,14Z-eicosatetraenoyl)-sn-glycero-3-cytidine-5'-diphosphate [CDP-1,2-diarachidonoyl-sn-glycerol(2−)]: CHEBI:85351; formula C52H79N3O15P2, charge -2; SMILES CCCCC/C=C\C/C=C\C/C=C\C/C=C\CCCC(=O)OC[C@H](COP(=O)([O-])OP(=O)([O-])OC[C@H]1O[C@@H](n2ccc(N)nc2=O)[C@H](O)[C@@H]1O)OC(=O)CCC/C=C\C/C=C\C/C=C\C/C=C\CCCCC
- diphosphate [diphosphate(3−)]: CHEBI:33019; formula HO7P2, charge -3; SMILES O=P([O-])([O-])OP(=O)([O-])O
Reaction SMILES (left to right): CCCCC/C=C\C/C=C\C/C=C\C/C=C\CCCC(=O)OC[C@H](COP(=O)([O-])[O-])OC(=O)CCC/C=C\C/C=C\C/C=C\C/C=C\CCCCC.NC1=NC(=O)N([C@@H]2O[C@H](COP(=O)([O-])OP(=O)([O-])OP(=O)([O-])[O-])[C@@H](O)[C@H]2O)C=C1.[H+]>>CCCCC/C=C\C/C=C\C/C=C\C/C=C\CCCC(=O)OC[C@H](COP(=O)([O-])OP(=O)([O-])OC[C@H]1O[C@@H](N2C=CC(N)=NC2=O)[C@H](O)[C@@H]1O)OC(=O)CCC/C=C\C/C=C\C/C=C\C/C=C\CCCCC.O=P([O-])([O-])OP(=O)([O-])O
Status: approved, chemically balanced.

Enzymes curated in Swiss-Prot (7 proteins, 4 organisms):
- Homo sapiens (Human): CDS2, Phosphatidate cytidylyltransferase 2 (O95674; physiological direction left-to-right; experimental; PMID:25375833); CDS1, Phosphatidate cytidylyltransferase 1 (Q92903; physiological direction left-to-right; experimental; PMID:25375833)
- Bos taurus (Bovine): CDS2, Phosphatidate cytidylyltransferase 2 (A0JNC1; physiological direction left-to-right; by similarity)
- Mus musculus (Mouse): Cds1, Phosphatidate cytidylyltransferase 1 (P98191; physiological direction left-to-right; by similarity); Cds2, Phosphatidate cytidylyltransferase 2 (Q99L43; physiological direction left-to-right; by similarity)
- Rattus norvegicus (Rat): Cds1, Phosphatidate cytidylyltransferase 1 (O35052; physiological direction left-to-right; by similarity); Cds2, Phosphatidate cytidylyltransferase 2 (Q91XU8; physiological direction left-to-right; by similarity)

Literature: PMID:25375833
